MNXR114718: dTDP-4-ethylamino-3-O-methyl-2,4-dideoxy-L-threo-pentopyranose:calicheamicin-alpha3(I) 4-ethylamino-3-O-methyl-2,4-dideoxy-L-threo-pentosyltransferase

Reaction: Calicheamicin gamma(1)I + dTDP + 3 H(+) = Calicheamicin alpha3(I) + dTDP-4-ethylamino-3-O-methyl-2,4-dideoxy-L-threo-pentopyranose
Mass and charge balanced.
Compounds:
- Calicheamicin gamma(1)I (MNXM1371751; keggC:C11469), C55H74IN3O21S4, charge 0, SMILES CCNC1COC(OC2C(O[C@H]3C#C/C=C\C#C[C@]4(O)CC(=O)C(NC(=O)OC)=C3/C4=C\CSSSC)OC(C)C(NOC3CC(O)C(SC(=O)C4=C(C)C(I)=C(OC5OC(C)C(O)C(OC)C5O)C(OC)=C4OC)C(C)O3)C2O)CC1OC
- dTDP (MNXM152; chebi:58369), C10H13N2O11P2, charge -3, SMILES CC1=CN([C@H]2C[C@H](O)[C@@H](COP(=O)([O-])OP(=O)([O-])[O-])O2)C(=O)NC1=O
- H(+) (MNXM1; mnx:PROTON), H, charge 1, SMILES [H+]
- Calicheamicin alpha3(I) (MNXM164658; keggC:C21342), C47H59IN2O19S4, charge 0, SMILES COC(=O)NC1=C2/C(=C\CSSSC)[C@](O)(C#C/C=C\C#C[C@@H]2O[C@@H]2O[C@H](C)[C@@H](NO[C@H]3C[C@H](O)[C@H](SC(=O)C4=C(C)C(I)=C(O[C@@H]5O[C@@H](C)[C@H](O)[C@@H](OC)[C@H]5O)C(OC)=C4OC)[C@@H](C)O3)[C@H](O)[C@H]2O)CC1=O
- dTDP-4-ethylamino-3-O-methyl-2,4-dideoxy-L-threo-pentopyranose (MNXM164746; keggC:C21356), C18H31N3O13P2, charge 0, SMILES CCN[C@H]1CO[C@H](OP(=O)(O)OP(=O)(O)OC[C@H]2O[C@@H](N3C=C(C)C(=O)NC3=O)C[C@@H]2O)C[C@@H]1OC
EC numbers: 2.4.2.-

The same reaction in each source database:
- KEGG R11421 (dTDP-4-ethylamino-3-O-methyl-2,4-dideoxy-L-threo-pentopyranose:calicheamicin-alpha3(I) 4-ethylamino-3-O-methyl-2,4-dideoxy-L-threo-pentosyltransferase): dTDP-4-ethylamino-3-O-methyl-2,4-dideoxy-L-threo-pentopyranose + Calicheamicin alpha3(I) <=> dTDP + Calicheamicin gamma(1)I
